# SKP1
Organism: Homo sapiens
Modification: polyubiquitination
Protein name: S-phase kinase-associated protein 1

Substrates and sites (the sources may list a subunit or partner of the modifying enzyme):
BIRC5: Lys90 [SIGNOR; PMID 25778398]; Lys91 [SIGNOR; PMID 25778398]
CTNNB1: Lys666 [SIGNOR; PMID 20181957]; Lys671 [SIGNOR; PMID 20181957]
FBXL7: Lys109 [SIGNOR; PMID 25654763]
FOXP3: Lys356 [SIGNOR; PMID 27432879]
INF2: Lys345 [SIGNOR; PMID 28448495]; Lys612 [SIGNOR; PMID 28448495]; Lys636 [SIGNOR; PMID 28448495]; Lys666 [SIGNOR; PMID 28448495]; Lys673 [SIGNOR; PMID 28448495]; Lys682 [SIGNOR; PMID 28448495]; Lys982 [SIGNOR; PMID 28448495]
LPCAT1: Lys221 [SIGNOR; PMID 21068446]
NLRP3: Lys689 [SIGNOR; PMID 26037928]
PDCD1: Lys233 [SIGNOR; PMID 36104103]
SMURF1: Lys355 [SIGNOR; PMID 21572392]; Lys357 [SIGNOR; PMID 21572392]